12-ketoendrin
Homo sapiens, Comparative Toxicogenomics Database, MeSH C041597

12-ketoendrin binds to protein:
- GABRR1 (PMID 11879973)
